Type: protein
Organism: Homo sapiens

Targets:
1. [this protein] up-regulates EPHA2 by binding. PMID 9330863
2. [this protein] up-regulates EPHA3 by binding. PMID 9330863
3. [this protein] up-regulates EPHA4 by binding. PMID 9330863
4. [this protein] up-regulates EPHA5 by binding. PMID 9330863
5. [this protein] up-regulates EPHA7 by binding. PMID 9330863
6. [this protein] up-regulates EPHA8 by binding. PMID 9330863

Regulator: EFNA3
Identifier: P52797
Protein name: Ephrin-A3